Regulon: LexA regulon
Species: Lactobacillus sakei subsp. sakei 23K
Database: RegPrecise 3
Biological process: SOS response
Effector: DNA damage
Regulator family: LexA
Regulator locus tag: LSA1275
Regulog: LexA - Lactobacillaceae
Regulator type: Transcription factor
Regulation mode: repressor
Size: 8 genes in 6 operons
Method: comparative genomics reconstruction; positions are relative to the first gene's start codon

Regulated operons:
- uvrC. Site: ACGAACACTTGTTTTG at -35 (score 4.4). Genes: uvrC (LSA1055): Nuclease subunit of the excinuclease complex.
- parE-parC. Site: GCGAACATACATTTGG at -113 (score 4.7). Genes: parE (LSA0976): Topoisomerase IV subunit B (EC 5.99.1.-); parC (LSA0975): Topoisomerase IV subunit A (EC 5.99.1.-).
- lexA. Site: ACGAACACTTGTTTGA at -70 (score 4.7). Genes: lexA (LSA1275): SOS-response regulator and protease LexA, LexA family (EC 3.4.21.88).
- recA. Site: AAGAACGTTTGTTCGA at -94 (score 4.9). Genes: recA (LSA0487): DNA recombinase A.
- LJ1544. Sites: TAGAACGTTTGTTCGT at -56 (score 4.9); ACAAACAAATGTTCGG at -29 (score 5). Genes: LJ1544 (LSA0683): hypothetical protein.
- uvrB-uvrA. Site: GCGAAAATACGTTCGG at -190 (score 4.9). Genes: uvrB (LSA0523): Excinuclease ABC, subunit B; uvrA (LSA0524): Excinuclease ABC, subunit A.
